ModelSEED biochemistry: reactions without an EC number (Secondary Database) (part 14 of 15)

2686 reactions.

rxn28688 | RXN0-5250.c | Ni2+ + G7137-MONOMER <=> CPLX0-7618 | not balanced as written (CPDFORMERROR)
rxn28689 | RXN0-5251.c | Co2+ + G7137-MONOMER <=> CPLX0-7619 | not balanced as written (CPDFORMERROR)
rxn28690 | RXN0-5252.c | Fe+2 + PD00260 <=> CPLX0-7620 | not balanced as written (CPDFORMERROR)
rxn28702 | RXN0-5307.c | L-Fuculose1-phosphate + PD00444 <=> CPLX0-7650 | not balanced as written (CPDFORMERROR)
rxn28703 | RXN0-5322.c | Phosphate + CPLX0-2861 <=> CPLX0-7657 | not balanced as written (CPDFORMERROR)
rxn28704 | RXN0-5332.c | Uracil + PD01352 <=> CPLX0-7651 | not balanced as written (CPDFORMERROR)
rxn28705 | RXN0-5344.c | L-Lysine + CPLX0-7669 <=> CPLX0-7670 | not balanced as written (CPDFORMERROR)
rxn28706 | RXN0-5345.c | L-Arginine + CPLX0-7669 <=> CPLX0-7671 | not balanced as written (CPDFORMERROR)
rxn28707 | RXN0-5347.c | Zn2+ + EG11969-MONOMER <=> CPLX0-7677 | not balanced as written (CPDFORMERROR)
rxn28708 | RXN0-5354.c | Zn2+ + CPLX0-7679 <=> CPLX0-7680 | not balanced as written (CPDFORMERROR)
rxn28709 | RXN0-5358.c | Xanthosine + EG11146-MONOMER <=> CPLX0-7681 | not balanced as written (CPDFORMERROR)
rxn28711 | RXN0-5372.c | L-Lactate + EG11962-MONOMER <=> CPLX0-7689 | not balanced as written (CPDFORMERROR)
rxn28712 | RXN0-5377.c | UDP-galactose + UDPglucuronate + GUANOSINE_DIPHOSPHATE_FUCOSE + UDP-GLUCOSE <=> colanic acid | not balanced as written (CPDFORMERROR)
rxn28713 | RXN0-5382.c | Mn2+ + G6420-MONOMER <=> CPLX0-7701 | not balanced as written (CPDFORMERROR)
rxn28714 | RXN0-5384.c | G6263-MONOMER + Cu(I) <=> CPLX0-7702 | not balanced as written (CPDFORMERROR)
rxn28715 | RXN0-5389.c | D-Serine + CPLX0-7713 <=> CPLX0-7714 | not balanced as written (CPDFORMERROR)
rxn28716 | RXN0-5392.c | (S)-2-Acetolactate + PD00200 <=> CPLX0-7715 | not balanced as written (CPDFORMERROR)
rxn28717 | RXN0-5401.c | peptidoglycan tetrapeptide, glycan chain 1 + EG10544-MONOMER <=> D-Alanine + peptidoglycan tripeptide-Lpp crosslink | not balanced as written (CPDFORMERROR)
rxn28718 | RXN0-5401.p | peptidoglycan tetrapeptide, glycan chain 1 + EG10544-MONOMER <=> D-Alanine + peptidoglycan tripeptide-Lpp crosslink | not balanced as written (CPDFORMERROR); obsolete duplicate of rxn28717
rxn28719 | RXN0-5423.c | N-Ethylmaleimide + G6889-MONOMER <=> CPLX0-7716 | not balanced as written (CPDFORMERROR)
rxn28720 | RXN0-5450.c | Phenylacetyl-CoA + G6720-MONOMER <=> CPLX0-7729 | not balanced as written (CPDFORMERROR)
rxn28721 | RXN0-5454.c | L-Asparagine + CPLX0-7733 <=> CPLX0-7735 | not balanced as written (CPDFORMERROR)
rxn28722 | RXN0-5456.c | Arsenite + EG12235-MONOMER <=> CPLX0-7736 | not balanced as written (CPDFORMERROR)
rxn28723 | RXN0-5459.c | Antimonite + EG12235-MONOMER <=> CPLX0-7739 | not balanced as written (CPDFORMERROR)
rxn28724 | RXN0-5463.c | 2,4-Dinitrophenol + EG10603-MONOMER <=> CPLX0-7742 | not balanced as written (CPDFORMERROR)
rxn28725 | RXN0-5464.c | CCCP + EG10603-MONOMER <=> CPLX0-7743 | not balanced as written (CPDFORMERROR)
rxn28726 | RXN0-5465.c | N-Acetyl-beta-muramate 6-phosphate + G7262-MONOMER <=> CPLX0-7746 | not balanced as written (CPDFORMERROR)
rxn28727 | RXN0-5469.c | 4-5-dihydroxy-2-3-pentanedione + G6799-MONOMER <=> CPLX0-7749 | not balanced as written (CPDFORMERROR)
rxn28728 | RXN0-5470.c | 4-hydroxy-2,3-pentanedione-5-phosphate + G6799-MONOMER <=> CPLX0-7750 | not balanced as written (CPDFORMERROR)
rxn28729 | RXN0-5487.c | NO + EG11212-MONOMER <=> CPLX0-7751 | not balanced as written (CPDFORMERROR)
rxn28730 | RXN0-5501.c | Homocysteine + CPLX0-7759 <=> CPLX0-7752 | not balanced as written (CPDFORMERROR)
rxn28732 | RXN0-5522.c | CPLX0-7800 <=> YgjD degradation products | not balanced as written (CPDFORMERROR)
rxn28733 | RXN0-6271.c | ATP + G6345-MONOMER <=> ADP + PHOSPHO-DPIB | not balanced as written (CPDFORMERROR)
rxn28734 | RXN0-6272.c | G6346-MONOMER + PHOSPHO-DPIB <=> G6345-MONOMER + PHOSPHO-DPIA | not balanced as written (CPDFORMERROR)
rxn28737 | RXN0-6361.c | NO + CPLX0-7756 <=> CPLX0-8047 | not balanced as written (CPDFORMERROR)
rxn28738 | RXN0-6362.c | Tartrate + EG12694-MONOMER <=> CPLX0-8048 | not balanced as written (CPDFORMERROR)
rxn28739 | RXN0-6388.c | ATP + G7345-MONOMER <=> ADP + MONOMER0-4141 | not balanced as written (CPDFORMERROR)
rxn28740 | RXN0-6389.c | EG11285-MONOMER + MONOMER0-4141 <=> G7345-MONOMER + MONOMER0-4147 | not balanced as written (CPDFORMERROR)
rxn28741 | RXN0-6409.c | Cytidine + CPLX0-7740 <=> CPLX0-8051 | not balanced as written (CPDFORMERROR)
rxn28742 | RXN0-6418.p | beta-D-Glucose <=> D-Glucose | dG'0 2.0 +/- 0.2 kcal/mol (eQuilibrator)
rxn28743 | RXN0-6436.c | N-Acetyl-beta-muramate 6-phosphate + CPLX0-7745 <=> CPLX0-8054 | not balanced as written (CPDFORMERROR)
rxn28745 | RXN0-6445.c | MONOMER0-4170 <=> CHEY-MONOMER | not balanced as written (CPDFORMERROR)
rxn28746 | RXN0-6446.c | ATP + EG12658-MONOMER <=> ADP + MONOMER0-4171 | not balanced as written (CPDFORMERROR)
rxn28747 | RXN0-6459.c | DCUR-MONOMER + PHOSPHO-DCUS-MONOMER <=> CPLX0-7721 + DCUS-MONOMER | not balanced as written (CPDFORMERROR)
rxn28748 | RXN0-6462.c | ATP + G6318-MONOMER <=> ADP + MONOMER0-4178 | not balanced as written (CPDFORMERROR)
rxn28749 | RXN0-6464.c | G6319-MONOMER + MONOMER0-4178 <=> G6318-MONOMER + MONOMER0-4180 | not balanced as written (CPDFORMERROR)
rxn28750 | RXN0-6465.c | ethidium + EG12116-MONOMER <=> CPLX0-8055 | not balanced as written (CPDFORMERROR)
rxn28751 | RXN0-6466.c | Trehalose 6-phosphate + CPLX0-7854 <=> CPLX0-8056 | not balanced as written (CPDFORMERROR)
rxn28752 | RXN0-6467.c | Glycerol + PD03576 <=> CPLX0-8057 | not balanced as written (CPDFORMERROR)
rxn28753 | RXN0-6468.c | Thymine + PD01352 <=> CPLX0-8058 | not balanced as written (CPDFORMERROR)
rxn28754 | RXN0-6469.c | EII + PD01896 <=> CPLX0-8059 | not balanced as written (CPDFORMERROR)
rxn28755 | RXN0-6470.c | Glycine + PD00339 <=> CPLX0-8060 | not balanced as written (CPDFORMERROR)
rxn28756 | RXN0-6471.c | Zn2+ + EG11320-MONOMER <=> CPLX0-8061 | not balanced as written (CPDFORMERROR)
rxn28757 | RXN0-6489.c | Carnitine + CPLX0-7666 <=> CPLX0-8062 | not balanced as written (CPDFORMERROR)
rxn28758 | RXN0-6493.c | ATP + EVGS-MONOMER <=> ADP + MONOMER0-4184 | not balanced as written (CPDFORMERROR)
rxn28759 | RXN0-6494.c | MONOMER0-4184 <=> MONOMER0-4185 | not balanced as written (CPDFORMERROR)
rxn28760 | RXN0-6495.c | MONOMER0-4185 <=> PHOSPHO-EVGS | not balanced as written (CPDFORMERROR)
rxn28761 | RXN0-6499.c | PHOSPHO-UHPB + UHPA-MONOMER <=> CPLX0-7754 + UHPB-MONOMER | not balanced as written (CPDFORMERROR)
rxn28762 | RXN0-6501.c | KDPE-MONOMER + PHOSPHO-KDPD <=> CPLX0-7795 + KDPD-MONOMER | not balanced as written (CPDFORMERROR)
rxn28763 | RXN0-6502.c | ATP + ATOS-MONOMER <=> ADP + PHOSPHO-ATOS | not balanced as written (CPDFORMERROR)
rxn28764 | RXN0-6503.c | OMPR-MONOMER + PHOSPHO-ENVZ <=> ENVZ-MONOMER + PHOSPHO-OMPR | not balanced as written (CPDFORMERROR)
rxn28765 | RXN0-6505.c | PD02233 + RCSB-MONOMER <=> PC00084 | not balanced as written (CPDFORMERROR)
rxn28766 | RXN0-6506.c | EG12385-MONOMER + MONOMER0-4194 <=> MONOMER0-4189 + RCSC-MONOMER | not balanced as written (CPDFORMERROR)
rxn28767 | RXN0-6507.c | PHOSPHO-RCSC <=> MONOMER0-4194 | not balanced as written (CPDFORMERROR)
rxn28768 | RXN0-6509.c | MONOMER0-4189 + RCSB-MONOMER <=> CPLX0-7884 + EG12385-MONOMER | not balanced as written (CPDFORMERROR)
rxn28771 | RXN0-6518.c | ATP + TORS-CPLX <=> ADP + PHOSPHO-TORS | not balanced as written (CPDFORMERROR)
rxn28772 | RXN0-6519.c | PHOSPHO-TORS850 + TORR-CPLX <=> PHOSPHO-TORR + TORS-CPLX | not balanced as written (CPDFORMERROR)
rxn28774 | RXN0-6532.c | ATP + GLNL-CPLX <=> ADP + PROTEIN-NRIIP | not balanced as written (CPDFORMERROR)
rxn28775 | RXN0-6533.c | GLNG-CPLX + PROTEIN-NRIIP <=> GLNL-CPLX + PROTEIN-NRIP | not balanced as written (CPDFORMERROR)
rxn28776 | RXN0-6542.c | ATP + PROTEIN-CHEA <=> ADP + MONOMER0-4206 | not balanced as written (CPDFORMERROR)
rxn28777 | RXN0-6546.c | CHEY-MONOMER + MONOMER0-4206 <=> PHOSPHO-CHEY + PROTEIN-CHEA | not balanced as written (CPDFORMERROR)
rxn28778 | RXN0-6547.c | CHEB-MONOMER + MONOMER0-4206 <=> PHOSPHO-CHEB + PROTEIN-CHEA | not balanced as written (CPDFORMERROR)
rxn28779 | RXN0-6560.c | PHOSPHO-BARA-ASP <=> PHOSPHO-BARA-HIS | not balanced as written (CPDFORMERROR)
rxn28780 | RXN0-6561.c | MONOMER0-4210 <=> PHOSPHO-BARA-ASP | not balanced as written (CPDFORMERROR)
rxn28781 | RXN0-6571.c | Ni2+ + G7594-MONOMER <=> CPLX0-8069 | not balanced as written (CPDFORMERROR)
rxn28782 | RXN0-6675.p | Diacylglycerol-Prolipoproteins + Phospholipids <=> Lysophospholipids + EG10544-MONOMER | not balanced as written (CPDFORMERROR)
rxn28783 | RXN0-6707.c | Guanosine 3',5'-bis(diphosphate) + EG10230-MONOMER <=> CPLX0-8070 | not balanced as written (CPDFORMERROR)
rxn28784 | RXN0-6717.c | Phosphoenolpyruvate + PTSI-MONOMER <=> Pyruvate + PTSI-PHOSPHORYLATED | not balanced as written (CPDFORMERROR)
rxn28785 | RXN0-6718.c | PTSH-MONOMER + PTSI-PHOSPHORYLATED <=> PTSH-PHOSPHORYLATED + PTSI-MONOMER | not balanced as written (CPDFORMERROR)
rxn28786 | RXN0-6721.c | H2O2 + L-Methionine <=> H2O + L-Methionine-sulfoxides
rxn28787 | RXN0-6723.c | Allantoin + G6276-MONOMER <=> CPLX0-8071 | not balanced as written (CPDFORMERROR)
rxn28788 | RXN0-6730.c | NAD + beta D-Galactose <=> NADH + H+ + 3-Keto-beta-D-galactose | dG'0 2.2 +/- 0.4 kcal/mol (eQuilibrator)
rxn28789 | RXN0-6949.c | G6569-MONOMER + Cu(I) <=> CPLX0-8074 | not balanced as written (CPDFORMERROR)
rxn28791 | RXN0-6958.c | hypochlorite + CPLX0-7970 <=> CPLX0-8075 | not balanced as written (CPDFORMERROR)
rxn28792 | RXN0-7.c | Molybdate + CPLX0-2541 <=> CPLX0-6 | not balanced as written (CPDFORMERROR)
rxn28795 | RXN0-802.c | URIDYLYL-PII2 <=> UMP + PROTEIN-PII2 | not balanced as written (CPDFORMERROR)
rxn28797 | RXN0-902.c | H2O + HYXN => 2 H+ + XAN | not balanced as written (CI:2)
rxn28798 | RXN0-921.c | Glycolate + G7546-MONOMER <=> MONOMER0-562 | not balanced as written (CPDFORMERROR)
rxn28806 | RXN1F-347.c | Phytoene <=> 4 H+ + 99-DI-CIS-ZETA-CAROTENE | not balanced as written (CI:4)
rxn28810 | RXN1F-467.d | 7997-TETRA-CIS-LYCOPENE <=> Lycopene
rxn28813 | RXN1F-88.c | O2 + Chlorophyll a => H2O + H+ + Chlorophyll b | also called Chlorophyll a Oxygenase
rxn28818 | RXN2GG-5225.c | 7-methoxy, 4',5,6,7-tetrahydroxyisoflavone <=> 3 H+ + Irilone | not balanced as written (CI:2)
rxn28819 | RXN2GG-5226.c | 6-methoxy, 4',5,6,7-tetrahydroxyisoflavone <=> 3 H+ + Irilone | not balanced as written (CI:2)
rxn28839 | RXN3O-154.c | 14-Demethyllanosterol <=> 4-methylzymosterol | not balanced as written (MI:C:-1/H:-2)
rxn28841 | RXN3O-4107.c | 4alpha-Methylzymosterol-4-carboxylate => CO2 + H+ + 3-Keto-4-methylzymosterol | not balanced as written (CI:2)
rxn28844 | RXN4FS-16.c | 3 H+ + 3 Malonyl-CoA + 16:1-delta9-CoA <=> 4 CoA + 3 CO2 + 2,4-dihydroxy-6-[(8Z)-pentadec-8-en-1-yl]benzoate
rxn28845 | RXN4FS-17.c | 2,4-dihydroxy-6-[(8Z)-pentadec-8-en-1-yl]benzoate <=> Ginkgoic acid | not balanced as written (MI:H:-1/O:-1|CI:-1)
rxn28846 | RXN4FS-18.c | Ginkgoic acid <=> CO2 + 3-[(8Z)-pentadec-8-en-1-yl]benzene-1,2-diol | not balanced as written (MI:H:1/O:1|CI:1)
rxn28848 | RXN4FS-5.c | Feruloyl-CoA <=> CPD4FS-4 | not balanced as written (MI:H:4/O:1|CI:4)
rxn28849 | RXN4FS-6.c | CPD4FS-4 <=> CoA + 4 H+ + Scopoletin
rxn28850 | RXN4KF-11495.c | syn-CDP <=> endo-stemarene | not balanced as written (MI:H:-4/O:-7/P:-2)
rxn28851 | RXN4KF-11496.c | endo-stemarene <=> oryzalexin S | not balanced as written (MI:O:2)
rxn28852 | RXN4KF-15.c | 3, 7-Dihydroxy-(+)-sandaracopimaradiene <=> 2 H+ + 3-Hydroxy-7-oxy-sandaracopimaradien | not balanced as written (CI:2)
rxn28853 | RXN4KF-168.c | phytocassane C <=> phytocassane B | not balanced as written (MI:O:1)
rxn28854 | RXN4KF-169.c | phytocassane C <=> 2 H+ + 1beta-hydroxy-12,15-cassadien-3,11-dione | not balanced as written (CI:2)
rxn28855 | RXN4KF-196.c | ent-cassa-12,15-diene-2,3alpha-ol-11-keto <=> 2 H+ + phytocassane A | not balanced as written (CI:2)
rxn28856 | RXN4KF-197.c | ent-cassa-12,15-diene-2,3alpha-ol-11-keto <=> 2 H+ + phytocassane D | not balanced as written (CI:2)
rxn28857 | RXN4KF-198.c | ent-cassa-12,15-diene-2,3alpha-ol-11-keto <=> phytocassane B | not balanced as written (MI:O:1)
rxn28858 | RXN4KF-20.c | ent-sandaracopimaradiene-3alpha-ol <=> 3, 7-Dihydroxy-(+)-sandaracopimaradiene | not balanced as written (MI:O:1)
rxn28859 | RXN4KF-213.c | ent-cassa-12,15-diene-3alpha-ol-11-keto <=> ent-cassa-12,15-diene-2,3alpha-ol-11-keto | not balanced as written (MI:O:1)
rxn28860 | RXN4KF-214.c | ent-cassa-12,15-diene-3alpha-ol <=> ent-cassa-12,15-diene-3alpha-ol-11-keto | not balanced as written (MI:H:-2/O:1)
rxn28861 | RXN4KF-23.c | 3-Hydroxy-7-oxy-sandaracopimaradien <=> 2 H+ + 3,7-Dioxo-sandaracopimaradien | not balanced as written (CI:2)
rxn28862 | RXN4KF-24.c | 3-Hydroxy-7-oxo-sandaracopimaradien <=> 2 H+ + 3,7-Dioxo-sandaracopimaradien | not balanced as written (CI:2)
rxn28863 | RXN4KF-314.c | ent-cassa-12,15-diene <=> ent-cassa-12,15-diene-3alpha-ol | not balanced as written (MI:H:-2/O:1)
rxn28864 | RXN4KF-315.c | ent-cassa-12,15-diene-3alpha-ol-11-keto <=> phytocassane C | not balanced as written (MI:O:1)
rxn28865 | RXN4KF-51.c | 3 H+ + Geranylgeranyl diphosphate <=> syn-CDP
rxn28866 | RXN4KF-52.c | syn-CDP <=> 9beta-hydroxy-pimara-7,15-diene | not balanced as written (MI:H:-4/O:-7/P:-2)
rxn28868 | RXN4KF-54.c | 3beta-Hydroxy-9beta-pimara-7,15-dien-19,6beta-olide <=> 2 H+ + momilactone A | not balanced as written (CI:2)
rxn28869 | RXN4KF-55.c | momilactone A <=> momilactone B | not balanced as written (MI:O:1)
rxn28870 | RXN4KF-57.c | ent-sandaracopimaradiene-3alpha-ol <=> oryzalexin F | not balanced as written (MI:O:1)
rxn28871 | RXN4KF-58.c | (+)-Sandaracopimaradiene <=> ent-sandaracopimaradiene-3alpha-ol | not balanced as written (MI:O:1)
rxn28872 | RXN4KF-59.c | ent-sandaracopimaradiene-3alpha-ol <=> oryzalexin E | not balanced as written (MI:O:1)
rxn28873 | RXN4KF-7.c | 3, 7-Dihydroxy-(+)-sandaracopimaradiene <=> 2 H+ + 3-Hydroxy-7-oxo-sandaracopimaradien | not balanced as written (CI:2)
rxn28874 | RXN4KF-9.c | 2 H+ + Copalyl diphosphate <=> PPi + ent-cassa-12,15-diene | not balanced as written (CI:-2)
rxn28875 | RXN4LZ-39.c | S-Adenosyl-L-methionine + 1,2-Diacyl-sn-glycerol <=> S-Adenosyl-homocysteine + CPD4LZ-25 | not balanced as written (CPDFORMERROR)
rxn28878 | RXN66-148.c | 1-butanone, 4-(methylamino)-1-(3-pyridinyl)- <=> 3-succinoylpyridine | not balanced as written (MI:C:-1/H:-7/N:-1/O:2|CI:-2)
rxn28891 | 4,5-DOPA dioxygenase extradiol | O2 + L-Dopa + Fe+2 => 4-(L-Alanin-3-yl)-2-hydroxy-cis,cis-muconate 6-semialdehyde | not balanced as written (MI:Fe:-1/H:-1|CI:-3)
rxn28903 | RXNQT-4146.c | 4 H+ + beta-D-Fructose 1,6-bisphosphate <=> HBP
rxn28904 | RXNQT-4147.c | 2 H2O + HBP <=> 2 Phosphate + 4 H+ + hamamelose
rxn28905 | RXNQT-4148.c | hamamelose <=> 2-Carboxy-D-arabinitol | not balanced as written (MI:H:-1/O:1|CI:-1)
rxn28931 | RXNQT-4236.c | H+ + dotriacontanal <=> CO + Hentriacontane
rxn28932 | RXNQT-4237.c | H+ + hexacosanal <=> CO + n-pentacosane
rxn28933 | RXNQT-4238.c | H+ + octacosanal <=> CO + heptacosane
rxn28934 | RXNQT-4239.c | H+ + tetracosanal <=> CO + Tricosane
rxn28935 | RXNQT-4240.c | H+ + tetratriacontanal <=> CO + Tritriacontane
rxn28936 | RXNQT-4241.c | H+ + triacontanal <=> CO + Nonacosane
rxn28937 | RXNQT-4242.c | Nonacosane <=> 14-nonacosanol | not balanced as written (MI:O:1)
rxn28938 | RXNQT-4245.c | Nonacosane <=> 15-nonacosanol | not balanced as written (MI:O:1)
rxn28939 | RXNQT-4246.c | heptacosane <=> 13-heptacosanol | not balanced as written (MI:O:1)
rxn28940 | RXNQT-4247.c | heptacosane <=> 14-heptacosanol | not balanced as written (MI:O:1)
rxn28941 | RXNQT-4249.c | Hentriacontane <=> 15-hentriacontanol | not balanced as written (MI:O:1)
rxn28942 | RXNQT-4250.c | Hentriacontane <=> 16-hentriacontanol | not balanced as written (MI:O:1)
rxn28949 | RXNQT-4305.c | 5-Oxoproline => gamma-Glutamylcysteine | not balanced as written (MI:C:-3/H:-7/N:-1/O:-2/S:-1)
rxn28950 | RXNQT-4306.c | gamma-Glutamylcysteine => GSH | not balanced as written (MI:C:-2/H:-3/N:-1/O:-1)
rxn28961 | RXNQT-4371.c | Acceptor + plastoquinol A <=> Plastoquinone A + Donor-H2 | not balanced as written (CPDFORMERROR)
rxn28962 | RXNQT-4372.d | S-Adenosyl-L-methionine + H+ + 2-demethyl-plastoquinol <=> S-Adenosyl-homocysteine + plastoquinol A
rxn28964 | RXNQT-4379.c | 8-methoxypsoralen <=> 5-hydroxy-8-methoxypsoralen | not balanced as written (MI:O:1)
rxn28965 | RXNQT-4380.c | 1-hydroxy-3-indolylmethyl glucosinolate <=> Neoglucobrassicin | not balanced as written (MI:C:1/H:2|CI:-1)
rxn29007 | THIFAMP-RXN.c | ATP + THIS-MONOMER <=> PPi + THIS-COAMP-MONOMER | not balanced as written (CPDFORMERROR)
rxn29008 | THIFIS-RXN.c | L-Cysteine + THIS-COAMP-MONOMER <=> AMP + L-Alanine + THIS-COSH-MONOMER | not balanced as written (CPDFORMERROR)
rxn29014 | TORS850-RXN.c | PHOSPHO-TORASP <=> PHOSPHO-TORS850 | not balanced as written (CPDFORMERROR)
rxn29015 | TORSASP-RXN.c | PHOSPHO-TORS <=> PHOSPHO-TORASP | not balanced as written (CPDFORMERROR)
rxn29016 | TORT-RXN.c | (CH3)3NO + TORT-MONOMER <=> BOUND-TORT | not balanced as written (CPDFORMERROR)
rxn29017 | TRANS-2-DECENOYL-ACP-ISOM-RXN.c | TRANS-D2-DECENOYL-ACP <=> CIS-DELTA3-DECENOYL-ACP | not balanced as written (CPDFORMERROR)
rxn29939 | UHPB-RXN.c | ATP + UHPB-MONOMER <=> ADP + PHOSPHO-UHPB | not balanced as written (CPDFORMERROR)
rxn29940 | UHPC-RXN.c | beta-D-Glucose 6-phosphate + UHPC-MONOMER <=> GLU-UHPC | not balanced as written (CPDFORMERROR)
rxn29944 | URIDYLREM-RXN.c | URIDYLYL-PII <=> UMP + [Protein-PII] | not balanced as written (CPDFORMERROR)
rxn29981 | 3-hydroxycinnamate hydroxylase | NADH + O2 + H+ + 3-Coumaric acid <=> H2O + NAD + 2,3-dihydroxicinnamic acid | BiGG 3HCINNMH
rxn29987 | N-Acetyl-D-glucosamine(anhydrous)N-Acetylmuramyl-tripeptide amidase | H2O + N-Acetyl-D-glucosamine(anhydrous)N-Acetylmuramyl-tripeptide <=> L-alanine-D-glutamate-meso-2,6-diaminoheptanedioate + N-Acetyl-D-glucosamine(anhydrous)N-Acetylmuramic acid | BiGG AGM3PA, AGM3PApp; obsolete duplicate of rxn08073
rxn30009 | 2,3-dihydroxycinnamate dehydrogenase | NAD + cis-3-(3-Carboxyethenyl)-3,5-cyclohexadiene-1,2-diol <=> NADH + H+ + 2,3-dihydroxicinnamic acid | BiGG DHCIND
rxn30010 | 2,3-dihydroxycinnamate 1,2-dioxygenase | O2 + 2,3-dihydroxicinnamic acid <=> H+ + 2-Hydroxy-6-ketononatrienedioate | BiGG DHCINDO
rxn30011 | dihydroneopterin aldolase | Dihydroneopterin <=> Glycolaldehyde + 6-hydroxymethyl dihydropterin | BiGG DHNPA2
rxn30013 | Dihydroneopterin monophosphate dephosphorylase | H2O + Dihydroneopterin monophosphate <=> Phosphate + H+ + Dihydroneopterin | BiGG DNMPPA, YDL100C
rxn30014 | Dihydroneopterin triphosphate pyrophosphatase | H2O + 7,8-Dihydroneopterin 3'-triphosphate <=> PPi + Dihydroneopterin monophosphate | BiGG DNTPPA, U87
rxn30015 | Endotoxin Synthesis (lauroyl transferase) | 2 H+ + kdo2-lipid iva + Dodecanoyl-ACP <=> ACP + KDO(2)-lipid IV(A) with laurate | BiGG EDTXS1
rxn30016 | Endotoxin Synthesis (myristoyl transferase) | Myristoyl-ACPs + KDO(2)-lipid IV(A) with laurate <=> 2 H+ + kdo2-lipid a + ACP | BiGG EDTXS2
rxn30028 | D-glycero-D-manno-heptose 1,7-bisphosphate phosphatase | H2O + D-Glycero-D-manno-heptose 1,7-bisphosphate <=> Phosphate + 2 H+ + D-glycero-alpha-D-manno-Heptose 1-phosphate | BiGG GMHEPPA
rxn30033 | 6-hydroxymethyl-dihydropterin pyrophosphokinase | ATP + 6-hydroxymethyl dihydropterin <=> AMP + H+ + 2-Amino-4-hydroxy-6-hydroxymethyl-7-8-dihydropteridinediphosphate | BiGG HPPK, HPPK2
rxn30054 | pyrimidine phosphatase | H2O + 5-Amino-6--5-phosphoribitylaminouracil <=> Phosphate + 4-(1-D-Ribitylamino)-5-aminouracil | BiGG PMDPHT; also called 5-Amino-6-(1-D-ribitylamino)uracil synthase
rxn30062 | O-succinylbenzoate-CoA synthase | (1S,6R)-2-succinyl-6-hydroxy-2,4-cyclohexadiene-1-carboxylate => H2O + Succinylbenzoate | BiGG SUCBZS; also called O-SUCCINYLBENZOATE-COA-SYN-RXN
rxn30070 | UDP-sugar hydrolase | H2O + UDP-2,3-bis(3-hydroxytetradecanoyl)glucosamine <=> H+ + UMP + 2,3-Bis(3-hydroxytetradecanoyl)-beta-D-glucosaminyl 1-phosphate | BiGG USHD
rxn30079 | 5'-methylthioadenosine phosphorylase | Phosphate + H+ + 5-Methylthioadenosine <=> Adenine + 5-Methylthio-5-deoxy-D-ribose 1-phosphate | BiGG MTAP
rxn30080 | ornithine cyclodeaminase | Ornithine => NH3 + L-Proline | BiGG ORNCD
rxn30081 | ornithine transacetylase | L-Glutamate + N-Acetylornithine <=> N-Acetyl-L-glutamate + Ornithine | dG'0 0.5 +/- 0.0 kcal/mol (openTECR); BiGG ECM40_2, ORNTAC, ORNTACim; also called Glutamate N-acetyltransferase
rxn30090 | Arginase | H2O + L-Arginine => Urea + Ornithine | BiGG ARGN, CAR1
rxn30091 | Ornithine aminotransferase | 2-Oxoglutarate + Ornithine <=> L-Glutamate + L-Glutamate5-semialdehyde | dG'0 0.3 +/- 0.5 kcal/mol (eQuilibrator); BiGG CAR2, ORNTA; also called L-Ornithine:2-oxo-acid aminotransferase
rxn30092 | Phosphatidate cytidylyltransferase | CTP + 12dag3p_BS <=> PPi + cdpdag_BS | BiGG CDS1_1, CDS1_2; not balanced as written (CPDFORMERROR)
rxn30093 | Phosphatidate cytidylyltransferase | CTP + 12dag3p_BS <=> PPi + cdpdag_BS | BiGG CDS1_1, CDS1_2; not balanced as written (CPDFORMERROR); obsolete duplicate of rxn30092
rxn30097 | CDP-diacylglycerol--serine O-phosphatidyltransferase | L-Serine + cdpdag_BS <=> CMP + H+ + ps_BS | BiGG CHO1_1, CHO1_2; not balanced as written (CPDFORMERROR)
rxn30098 | CDP-diacylglycerol--serine O-phosphatidyltransferase | L-Serine + cdpdag_BS <=> CMP + H+ + ps_BS | BiGG CHO1_1, CHO1_2; not balanced as written (CPDFORMERROR); obsolete duplicate of rxn30097
rxn30099 | Phosphatidylethanolamine N-methyltransferase | S-Adenosyl-L-methionine + psetha_BS <=> S-Adenosyl-homocysteine + H+ + Phosphatidyl-N-methylethanolamine | BiGG CHO2; not balanced as written (CPDFORMERROR)
rxn30101 | Cholinephosphotransferase 1 | CDPcholine + 12dgr_BS <=> CMP + Lecithin | BiGG CPT1; not balanced as written (CPDFORMERROR)
rxn30102 | Cardiolipin synthetase | Phosphatidylglycerol + cdpdag_BS <=> CMP + Cardiolipin | BiGG CRD1; not balanced as written (CPDFORMERROR)
rxn30105 | Diacylglycerol O-acyltransferase 1 | CoA + Triglyceride <=> Acyl-CoA + 12dgr_BS | BiGG DGA1; not balanced as written (CPDFORMERROR)
rxn30106 | Diacylglycerol pyrophosphate phosphatase 1 | H2O + 12dag3p_BS <=> Phosphate + H+ + 12dgr_BS | BiGG DPP1; not balanced as written (CPDFORMERROR)
rxn30108 | Glutamate N-acetyltransferase | L-Glutamate + N-Acetylornithine <=> N-Acetyl-L-glutamate + Ornithine | dG'0 0.5 +/- 0.0 kcal/mol (openTECR); BiGG ECM40_2, ORNTAC, ORNTACim; also called ornithine transacetylase; obsolete duplicate of rxn30081
rxn30109 | Choline/ethanolaminephosphotransferase 1 | CDPethanolamine + 12dgr_BS <=> CMP + H+ + psetha_BS | BiGG EPT1; not balanced as written (CPDFORMERROR)
rxn30110 | Dimethylallyltranstransferase | PPi + Geranylgeranyl diphosphate => Isopentenyldiphosphate + DMAPP | BiGG ERG20_1; not balanced as written (MI:C:10/H:16)
rxn30111 | Geranyltranstransferase | Isopentenyldiphosphate + Geranylgeranyl diphosphate => PPi + Farnesyldiphosphate | BiGG ERG20_2; not balanced as written (MI:C:-10/H:-16)
rxn30122 | Enoyl-[acyl-carrier-protein] reductase [NADH] | NADPH + H+ + trans-but-2-enoyl-ACP <=> NADP + Butyryl-ACP | BiGG ETR1_1, FAS1_1_2; also called Enoyl-[acyl-carrier protein] reductase [NADPH, B-specific]; not balanced as written (CPDFORMERROR); obsolete duplicate of rxn12921
rxn30127 | Fructose-bisphosphate aldolase | D-fructose-1,6-bisphosphate => Glycerone-phosphate + sn-glycero-3-Phospho-1-inositol | BiGG FBA1; not balanced as written (MI:C:6/H:13/O:5|CI:1)
rxn30131 | Glycerophosphodiester phosphodiesterase GDE1 | H2O => Glycerol-3-phosphate + Choline | BiGG GDE1, TKL1_2, TKL2_2; not balanced as written (MI:C:8/H:19/N:1/O:6/P:1|CI:-1)
rxn30133 | Hydroxyacylglutathione hydrolase, mitochondrial | H2O + (R)-S-Lactoylglutathione => GSH + H+ + Lactate | dG'0 -8.9 +/- 0.6 kcal/mol (eQuilibrator); BiGG GLO2, GLO4; also called Hydroxyacylglutathione hydrolase; Hydroxyacylglutathione hydrolase, isozyme; obsolete duplicate of rxn12983
rxn30134 | Glycerol-3-phosphate O-acyltransferase 2 | Glycerol-3-phosphate + Acyl-CoA <=> CoA + Acyl-sn-glycerol 3-phosphate | BiGG GPT2_1, SCT1_1; not balanced as written (CPDFORMERROR)
rxn30136 | Imidazoleglycerol-phosphate dehydratase | episterol ester, yeast-specific <=> H2O + imidazole acetol-phosphate | BiGG HIS3; not balanced as written (MI:C:-1689/H:-2985/N:2/O:-95/P:1|CI:-1)
rxn30137 | 3-hydroxyacyl-thioester dehydratase | 3-hydroxyoctanoyl-acp <=> H2O + (2E)-Octenoyl-[acp] | BiGG FAS1_3_1, HTD2_3; also called 3-hydroxyacyl-[acyl-carrier-protein] dehydrase; not balanced as written (MI:C:11/H:21/N:2/O:7/P:1|CI:-2); obsolete duplicate of rxn12929
rxn30138 | 3-hydroxyacyl-thioester dehydratase | 3-hydroxydodecanoyl-acp <=> H2O + (2E)-Dodecenoyl-[acp] | BiGG FAS1_5_1, HTD2_5; also called 3-hydroxyacyl-[acyl-carrier-protein] dehydrase; not balanced as written (CPDFORMERROR); obsolete duplicate of rxn12932
rxn30139 | 3-hydroxyacyl-thioester dehydratase | 3-hydroxytetradecanoyl-acp <=> H2O + (2E)-Tetradecenoyl-[acp] | BiGG FAS1_6_1, HTD2_6; also called 3-hydroxyacyl-[acyl-carrier-protein] dehydrase; not balanced as written (CPDFORMERROR); obsolete duplicate of rxn12934
rxn30147 | Inositol phosphosphingolipids phospholipase C | H2O + Lecithin <=> Phosphocholine + 12dgr_BS | BiGG ISC1_1; not balanced as written (CPDFORMERROR)
rxn30155 | Homoaconitase, mitochondrial | 3 H+ + Homoisocitrate <=> H2O + 3-carboxyhex-2-enedioate | BiGG HACNHm, LYS4; also called Homoaconitase
rxn30170 | Mitochondrial 3-oxoacyl-[acyl-carrier-protein] reductase | NADPH + H+ + 3-Oxohexanoyl-[acp] <=> NADP + 3-hydroxyhexanoyl-acp | BiGG FAS2_2_2, OAR1_2; also called 3-oxoacyl-[acyl-carrier-protein] reductase; not balanced as written (CPDFORMERROR); obsolete duplicate of rxn12939
rxn30171 | Mitochondrial 3-oxoacyl-[acyl-carrier-protein] reductase | NADPH + H+ + 3-oxooctanoyl-acp <=> NADP + 3-hydroxyoctanoyl-acp | BiGG FAS2_3_2, OAR1_3; also called 3-oxoacyl-[acyl-carrier-protein] reductase; not balanced as written (MI:C:-11/H:-21/N:-2/O:-7/P:-1|CI:2); obsolete duplicate of rxn12940
rxn30172 | Mitochondrial 3-oxoacyl-[acyl-carrier-protein] reductase | NADPH + H+ + 3-oxododecanoyl-acp <=> NADP + 3-hydroxydodecanoyl-acp | BiGG FAS2_5_2, OAR1_5; also called 3-oxoacyl-[acyl-carrier-protein] reductase; not balanced as written (CPDFORMERROR); obsolete duplicate of rxn12942
rxn30173 | Mitochondrial 3-oxoacyl-[acyl-carrier-protein] reductase | NADPH + H+ + 3-oxotetradecanoyl-acp <=> NADP + 3-hydroxytetradecanoyl-acp | BiGG FAS2_6_2, OAR1_6; also called 3-oxoacyl-[acyl-carrier-protein] reductase; not balanced as written (CPDFORMERROR); obsolete duplicate of rxn12943
rxn30174 | Mitochondrial 3-oxoacyl-[acyl-carrier-protein] reductase | NADPH + H+ + 3-oxohexadecanoyl-acp <=> NADP + 3-hydroxypalmitoyl-acp | BiGG FAS2_7_2, OAR1_7; also called 3-oxoacyl-[acyl-carrier-protein] reductase; not balanced as written (CPDFORMERROR); obsolete duplicate of rxn12944
rxn30178 | Phosphoacetylglucosamine mutase | D-Glucosamine phosphate => N-Acetyl-D-glucosamine1-phosphate | BiGG PCM1_2; not balanced as written (MI:C:-2/H:-1/O:-1|CI:1)
rxn30183 | CDP-diacylglycerol--glycerol-3-phosphate 3-phosphatidyltransferase | Glycerol-3-phosphate + cdpdag_BS <=> CMP + pglyp_BS | BiGG PGS1; not balanced as written (CPDFORMERROR)
rxn30184 | CDP-diacylglycerol--inositol 3-phosphatidyltransferase | L-Inositol + cdpdag_BS <=> CMP + Phosphatidylinositol | BiGG PIS1; not balanced as written (CPDFORMERROR)
rxn30185 | 1-phosphatidylinositol-4,5-bisphosphate phosphodiesterase 1 | H2O + Phosphatidylinositol-4,5-bisphosphate <=> Ins(1,4,5)P3 + 12dgr_BS | BiGG PLC1; not balanced as written (CPDFORMERROR)
rxn30191 | Phosphatidylserine decarboxylase proenzyme 1, mitochondrial | H+ + ps_BS <=> CO2 + psetha_BS | BiGG PSD1, PSD2; also called Phosphatidylserine decarboxylase proenzyme 1; Phosphatidylserine decarboxylase proenzyme 2; not balanced as written (CPDFORMERROR)
rxn30192 | Phosphatidylserine decarboxylase proenzyme 2 | H+ + ps_BS <=> CO2 + psetha_BS | BiGG PSD1, PSD2; also called Phosphatidylserine decarboxylase proenzyme 1; not balanced as written (CPDFORMERROR); obsolete duplicate of rxn30191
rxn30195 | Inositolphosphorylceramide-B C-26 hydroxylase | NADPH + O2 + H+ <=> H2O + NADP + Ceramide II | BiGG SCS7; not balanced as written (MI:C:19/H:38/N:1/O:3/R:1)
rxn30196 | Probable 1-acyl-sn-glycerol-3-phosphate acyltransferase | Acyl-CoA + Acyl-sn-glycerol 3-phosphate <=> CoA + 12dag3p_BS | BiGG SLC1; not balanced as written (CPDFORMERROR)
rxn30197 | Phospholipase D1 | H2O + Lecithin <=> Choline + 12dag3p_BS | BiGG SPO14; not balanced as written (CPDFORMERROR)
rxn30198 | Transaldolase | D-fructose-6-phosphate + D-Erythrose4-phosphate => Sedoheptulose7-phosphate + sn-glycero-3-Phospho-1-inositol | BiGG TAL1, YGR043C; not balanced as written (MI:C:-6/H:-13/O:-5|CI:-1)
rxn30199 | Glyceraldehyde-3-phosphate dehydrogenase 1 | NADH + 1,3-Bisphospho-D-glycerate => NAD + Phosphate + sn-glycero-3-Phospho-1-inositol | BiGG TDH1, TDH2, TDH3; not balanced as written (MI:C:-6/H:-14/O:-5|CI:-2)
rxn30200 | Transketolase 1 | D-Xylulose5-phosphate + alpha-D-Ribose 5-phosphate => Sedoheptulose7-phosphate + sn-glycero-3-Phospho-1-inositol | BiGG TKL1_1, TKL2_1; not balanced as written (MI:C:-6/H:-13/O:-5|CI:-1)
rxn30201 | Triosephosphate isomerase | Glycerone-phosphate => sn-glycero-3-Phospho-1-inositol | BiGG TPI1; not balanced as written (MI:C:-6/H:-13/O:-5|CI:-1)
rxn30202 | Tryptophan synthase | L-Serine + C'-(3-Indolyl)-glycerol 3-phosphate <=> H2O + L-Tryptophan + sn-glycero-3-Phospho-1-inositol | BiGG TRP5; not balanced as written (MI:C:6/H:12/O:5)
rxn30203 | Thioredoxin reductase 2, mitochondrial | NADPH + trdox <=> NADP + H+ + thioredoxin-dithiol | BiGG TRR2; also called Thioredoxin reductase 2; not balanced as written (CPDFORMERROR)
rxn30205 | CMP glycosylase | H2O + CMP => Cytidine + alpha-D-Ribose 5-phosphate | BiGG U23; not balanced as written (MI:C:5/H:8/O:4)
rxn30206 | 2-methylcitrate dehydratase | 3 H+ + Homocitrate <=> H2O + 3-carboxyhex-2-enedioate | BiGG MCITDm, U49
rxn30211 | Phosphatidylglycerol phosphate phosphatase A | H2O + pglyp_BS <=> Phosphate + H+ + Phosphatidylglycerol | BiGG U9; not balanced as written (CPDFORMERROR)
rxn30237 | aminopeptidase (ala-asp) | H2O + L-ala-L-asp <=> L-Alanine + L-Aspartate | BiGG AMPEPAD
rxn30238 | aminopeptidase (ala-gly) | H2O + L-ala-gly <=> Glycine + L-Alanine | BiGG AMPEPAG; not balanced as written (MI:H:-3/O:1)
rxn30239 | aminopeptidase (ala-his) | H2O + L-ala-L-his <=> L-Alanine + L-Histidine | BiGG AMPEPAH
rxn30240 | aminopeptidase (ala-leu) | H2O + L-ala-L-leu <=> L-Alanine + L-Leucine | BiGG AMPEPAL
rxn30241 | aminopeptidase (ala-gln) | H2O + L-ala-L-gln <=> L-Alanine + L-Glutamine | BiGG AMPEPAQ
rxn30242 | aminopeptidase (ala-thr) | H2O + L-ala-L-thr <=> L-Alanine + L-Threonine | BiGG AMPEPAT
rxn30243 | aminopeptidase (gly-glu) | H2O + gly-L-gly <=> L-Glutamate + Glycine | BiGG AMPEPGE
rxn30244 | aminopeptidase (gly-met) | H2O + gly-L-met <=> Glycine + L-Methionine | BiGG AMPEPGM
rxn30245 | aminopeptidase (gly-asn) | H2O + gly-L-asn <=> Glycine + L-Asparagine | BiGG AMPEPGN
rxn30246 | aminopeptidase (gly-gln) | H2O + gly-L-gln <=> Glycine + L-Glutamine | BiGG AMPEPGQ
rxn30247 | aminopeptidase (met-ala) | H2O + L-met-L-ala <=> L-Alanine + L-Methionine | BiGG AMPEPMA
rxn30282 | Sink needed to allow 4-hydroxy-benzoate to leave system | 4-Hydroxy-benzylalcohol => (nothing) | BiGG DM_4HBA; not balanced as written (MI:C:-7/H:-8/O:-2)
rxn30283 | Sink needed to allow 5'-deoxyribose to leave system | (nothing) => 5'-deoxyribose | BiGG DM_5DRIB; not balanced as written (MI:C:-5/H:-10/O:-4)
rxn30284 | Sink needed to allow aminoacetaldehyde to leave system | (nothing) => Aminoacetaldehyde | dG'0 -35.0 +/- 0.5 kcal/mol (Group contribution); BiGG DM_AACALD; not balanced as written (MI:C:-2/H:-6/N:-1/O:-1|CI:-1)
rxn30285 | Sink needed to allow 4-hydroxy-5-methyl-3(2H)-furanone to leave system | (nothing) => 4-hydroxy-5-methyl-3-2H-furanone | BiGG DM_HMFURN; not balanced as written (MI:C:-5/H:-5/O:-3|CI:1)
rxn30286 | Sink needed to allow oxamate to leave system | (nothing) => Oxamate | dG'0 -121.3 +/- 1.1 kcal/mol (Group contribution); BiGG DM_OXAM; not balanced as written (MI:C:-2/H:-2/N:-1/O:-3|CI:1)